MNXR172881: malate dehydrogenase (oxaloacetate-decarboxylating) (NADP(+))

Reaction: Malic enzyme (MNXM1100210) + 2',3'-Dialdehyde NADP (MNXM819777) = Enzyme-ligand complex (MNXM162296)
Not balanced or not checked.
EC numbers: 1.1.1.40 (malate dehydrogenase (oxaloacetate-decarboxylating) (NADP(+)))

The same reaction in each source database:
- SABIO-RK 15107: Malic enzyme + 2',3'-Dialdehyde NADP+ = Enzyme-ligand complex
